enviPath rule Pyridine > 5-Iminopentanoate: [c:4]([H])1[c:3]([H])[c:2]([H])[n:1][c:6]([H])[c:5]([H])1>>[#8-]-[#6:6](=O)-[#6:5]-[#6:4]-[#6:3]-[#6:2]=[#7:1]

[c:4]([H])1[c:3]([H])[c:2]([H])[n:1][c:6]([H])[c:5]([H])1
[#8-]-[#6:6](=O)-[#6:5]-[#6:4]-[#6:3]-[#6:2]=[#7:1]